Organism: Listeria monocytogenes serotype 4a (strain HCC23)

Sub-pathway: (S)-tetrahydrodipicolinate from L-aspartate
Step 3 of 4: 4-hydroxy-tetrahydrodipicolinate synthase, gene dapA (LMHCC_1133), UniProt B8DE74, EC 4.3.3.7
  L-aspartate 4-semialdehyde + pyruvate = (2S,4S)-4-hydroxy-2,3,4,5-tetrahydrodipicolinate + H2O + H(+) [RHEA:34171]
  Location: Cytoplasm
  Evidence for the pathway: by sequence model
Step 4 of 4: 4-hydroxy-tetrahydrodipicolinate reductase, gene dapB (LMHCC_0650), UniProt B8DC19, EC 1.17.1.8
  (S)-2,3,4,5-tetrahydrodipicolinate + NAD(+) + H2O = (2S,4S)-4-hydroxy-2,3,4,5-tetrahydrodipicolinate + NADH + H(+) [RHEA:35323]
  (S)-2,3,4,5-tetrahydrodipicolinate + NADP(+) + H2O = (2S,4S)-4-hydroxy-2,3,4,5-tetrahydrodipicolinate + NADPH + H(+) [RHEA:35331]
  Location: Cytoplasm
  Evidence for the pathway: by sequence model

Sub-pathway: LL-2,6-diaminopimelate from (S)-tetrahydrodipicolinate (acetylase route)
Step 1 of 3: 2,3,4,5-tetrahydropyridine-2,6-dicarboxylate N-acetyltransferase, gene dapH (LMHCC_1610), UniProt B8DEC4, EC 2.3.1.89
  (S)-2,3,4,5-tetrahydrodipicolinate + acetyl-CoA + H2O = L-2-acetamido-6-oxoheptanedioate + CoA [RHEA:13085]
  Evidence for the pathway: by sequence model
Step 3 of 3: N-acetyldiaminopimelate deacetylase, gene LMHCC_1609, UniProt B8DEC3, EC 3.5.1.47
  N-acetyl-(2S,6S)-2,6-diaminopimelate + H2O = (2S,6S)-2,6-diaminopimelate + acetate [RHEA:20405]
  Function: Catalyzes the conversion of N-acetyl-diaminopimelate to diaminopimelate and acetate.
  Evidence for the pathway: by sequence model

Sub-pathway: DL-2,6-diaminopimelate from LL-2,6-diaminopimelate
Step 1 of 1: Diaminopimelate epimerase, gene dapF (LMHCC_0542), UniProt B8DBR3, EC 5.1.1.7
  (2S,6S)-2,6-diaminopimelate = meso-2,6-diaminopimelate [RHEA:15393]
  Location: Cytoplasm
  Function: Catalyzes the stereoinversion of LL-2,6-diaminopimelate (L,L-DAP) to meso-diaminopimelate (meso-DAP), a precursor of L-lysine and an essential component of the bacterial peptidoglycan.
  Evidence for the pathway: by sequence model

Pathway: L-lysine biosynthesis via DAP pathway (amino-acid biosynthesis) in Listeria monocytogenes serotype 4a (strain HCC23).
